Drug: Setipiprant (USAN/INN)
KEGG drug D10326

Properties
* Formula: C24H19FN2O3
* Exact mass: 402.1380
* Mol weight: 402.42

Efficacy
* Antiasthmatic, Anti-inflammatory, Prostaglandin D2 receptor antagonist

Targets
* PTGDR

Classification
* Target-based classification of drugs > G Protein-coupled receptors > Rhodopsin family > Prostaglandin > PTGDR

Comment
* Treatment of asthma, allergic rhinitis, atopic dermatitis

Cross-references
* CAS: 866460-33-5
* PubChem: 163312356
